MNXR174989: ATP phosphohydrolase (lipopolysaccharide-exporting)

Reaction: octyl beta-1,6-D-galactose-alpha-D-glucose (MNXM107371) [side 1] + H(+) (MNXM1) [side 2] + ADP (MNXM40333) [side 2] + phosphate (MNXM9) [side 2] = octyl beta-1,6-D-galactose-alpha-D-glucose (MNXM107371) [side 2] + ATP (MNXM3) [side 2] + H2O (WATER) [side 2]
Mass and charge balanced. Transport between compartments.
EC numbers: 3.6.3.39 (Transferred entry: 7.5.2.5)

The same reaction in each source database:
- ModelSEED rxn18683 (ATP phosphohydrolase (lipopolysaccharide-exporting); 3.6.3.39-RXN.cp.metaexp.CPD0-1049_CPD0-1049; lipopolysaccharide-transporting ATPase): H2O [inside] + ATP [inside] + Galf-beta-1,6-Glcp-alpha-octyl [inside] = ADP [inside] + Phosphate [inside] + H+ [inside] + Galf-beta-1,6-Glcp-alpha-octyl [outside]
